Pathway figure: Inborn errors underlying herpes simplex encephalitis: From TLR3 to IRF3
Paper: Inborn errors underlying herpes simplex encephalitis: From TLR3 to IRF3. Shen-Ying Zhang, et al. J Exp Med. 2015 Aug 24;212(9):1342-1343. PMC4548049, F2
Automatic matches of the figure's words to Homo sapiens gene names (unchecked): TLR3, TRAF3, CGAS, TBK1, IRF3

Caption: Mutations in six genes (TLR3, UNC93B1, TRIF, TRAF3, TBK1, and IRF3), all involved in the TLR3 signaling pathway, have been found in HSE patients. TLR3, UNC93B1, and TRIF are specifically involved in TLR3 signaling. TRAF3, TBK1, and IRF3 are also involved in signaling of other RNA and DNA sensors (RIG-I, MDA5, and cGAS). TLR3 signaling is initiated by the recognition of dsRNA, inducing activation of the IRF3 and NF-κB pathways via TRIF, leading to the production of IFN-α/β and/or IFN-λ. TLR3, UNC-93B, TRIF, TRAF3, TBK1, and IRF3 deficiencies are associated with impaired IFN-α/β and/or IFN-λ production upon stimulation of TLR3 or infection with HSV-1. A mutation in the gene encoding IRF3 is described in the paper by Andersen et al.
